Lamp5 (MGI:MGI:1923411)
GO-CAM causal activity model. Organism: Mus musculus.

Annotated activities:
- Lamp5 has no recorded molecular function [GO_REF:0000015]
Other statements:
- Lamp5 (located in late endosome) [PMID 25592972]
- Lamp5 (located in lysosome) [PMID 25592972]